amlexanox
Type: synthetic organic, approved drug

Targets:
inhibitor of nuclear factor kappa B kinase subunit epsilon [IKBKE] (inhibitor, inhibition; pIC50 5.7-6.0; human; PMID 23396211)
TANK binding kinase 1 [TBK1] (inhibitor, inhibition; pIC50 5.7-6.0; human; PMID 23396211)